Network model for ISC biogenesis in S
In silico pathway reconstruction: Iron-sulfur cluster biogenesis in Saccharomyces cerevisiae. Rui Alves, et al. BMC Syst Biol. 2007;1:10-10. PMC1839888, F2

Network model for ISC biogenesis in S. cerevisiae. The letters in the grey circles stand for the different stage of the Biogenesis. A stands for the recovery of Arh1 by Grx5. D stands for the recovery of the dead end complex between Nfs1 and the scaffold by Grx5. F stands for folding. FI stands for Fe import. I stands for the recovery of the scaffolds by Grx5. N stands for Nfs1 recovery by Grx5. R stands for the repair of the clusters. S stands for the synthesis of ISC. St stands for stabilization of the ISC assembled on the scaffolds. T stands for the transfer of the ISC to apo-proteins. The species Apo-P and P in the transfer of a 2Fe2S cluster reaction represent the pairs Apo P1 and P1, Apo P2 and Fe2S2P2 or Fe2S2P2 and P2, respectively. See text and supplementary materials for details and for kinetic representation of the reactions. Dotted arrows represent reactions that have been observed to occur experimentally. Dashed arrows represent the alternative modes of regulatory action for the different proteins. Light grey arrows represent the network interactions that are not likely to exist in the pathway, according to our analysis.
